MNXR146160: Phosphatidylserine syntase (n-C16:0)

Reaction: CMP + phosphatidylserine dihexadecanoyl = CDP-1,2-dihexadecanoylglycerol + L-serine
Not balanced or not checked.
Compounds:
- CMP (MNXM1103302; chebi:60377), C9H12N3O8P, charge -2, SMILES NC1=NC(=O)N([C@@H]2O[C@H](COP(=O)([O-])[O-])[C@@H](O)[C@H]2O)C=C1
- phosphatidylserine dihexadecanoyl (MNXM734049; seedM:cpd15555)
- CDP-1,2-dihexadecanoylglycerol (MNXM734067; seedM:cpd15419)
- L-serine (MNXM737787; chebi:33384), C3H7NO3, charge 0, SMILES [NH3+][C@@H](CO)C(=O)[O-]
EC numbers: 2.7.8.8 (CDP-diacylglycerol--serine O-phosphatidyltransferase)

The same reaction in each source database:
- ModelSEED rxn09208 (Phosphatidylserine syntase (n-C16:0); PSSA160): L-Serine + CDP-1,2-dihexadecanoylglycerol = CMP + 2 H+ + phosphatidylserine dihexadecanoyl
